Gluconeogenesis in Proteus mirabilis (strain HI4320)

Class: Carbohydrate biosynthesis

Member: Fructose-1,6-bisphosphatase class 1, gene fbp (PMI3397), UniProt B4F298, EC 3.1.3.11
  beta-D-fructose 1,6-bisphosphate + H2O = beta-D-fructose 6-phosphate + phosphate [RHEA:11064]
  Cofactors: Mg(2+)
  Location: Cytoplasm
  Evidence for the pathway: by sequence model
Member: Phosphoenolpyruvate carboxykinase (ATP), gene pckA (PMI3015), UniProt B4F025, EC 4.1.1.49
  oxaloacetate + ATP = phosphoenolpyruvate + ADP + CO2 [RHEA:18617]
  Cofactors: Mn(2+)
  Location: Cytoplasm
  Evidence for the pathway: by sequence model
Member: Glucose-6-phosphate isomerase, gene pgi (PMI2754), UniProt B4EYR8, EC 5.3.1.9
  alpha-D-glucose 6-phosphate = beta-D-fructose 6-phosphate [RHEA:11816]
  Location: Cytoplasm
  Evidence for the pathway: by sequence model
Member: Triosephosphate isomerase, gene tpiA (PMI3205), UniProt B4F161, EC 5.3.1.1
  D-glyceraldehyde 3-phosphate = dihydroxyacetone phosphate [RHEA:18585]
  Location: Cytoplasm
  Evidence for the pathway: by sequence model
